LTE1 (SGD:S000000022)
GO-CAM causal activity model. Organism: Saccharomyces cerevisiae S288C.

Annotated activities:
- LTE1 has guanyl-nucleotide exchange factor activity [PMID 7985422]
- LTE1 acts in positive regulation of exit from mitosis [PMID 27798238]
- LTE1 acts in protein localization to mitotic spindle (input BFA1) [PMID 19948498]
- LTE1 acts in mitotic spindle orientation checkpoint signaling [PMID 19948498]
- LTE1 acts in vesicle-mediated transport [PMID 17121813]
Other statements:
- LTE1 (located in cellular bud) [PMID 12782684]